MNXR155172: Isovalerylglycine Transport, Mitochondrial

Reaction: N-isovalerylglycine [side 1] = N-isovalerylglycine [side 2]
Mass and charge balanced. Transport between compartments.

The same reaction in each source database:
- BiGG CE4968tm (Isovalerylglycine Transport, Mitochondrial): Isovalerylglycine [cytosol] = Isovalerylglycine [mitochondrion]
- BiGG EX_CE4968_e (Exchange of Isovalerylglycine): Isovalerylglycine [model boundary] = Isovalerylglycine [extracellular]
- VMH CE4968tm: isovalerylglycine [mitochondrion] => isovalerylglycine [cytosol]
